Ubiquinone metabolism

Organism: Theileria annulata Ankara
Source: Library of Apicomplexan Metabolic Pathways (LAMP)

Enzymes:
- UbiB Hydroxylase (2-octaprenylphenol hydroxylase); EC Number: 1.14.13.-; Gene id: TA12685
- FAD-dependent monooxygenase (Ubiquinone biosynthesis monooxygenase); EC Number: 1.14.13.-; Gene id: TA15760
- Ubiquinone/menaquinone biosynthesis methyltransferase; EC Number: 2.1.1.-; Gene id: TA04405
- Ubiquinone/menaquinone biosynthesis methyltransferase; EC Number: 2.1.1.-; Gene id: TA09885
- 3-demethylubiquinone-9 3-O-methyltransferase; EC Number: 2.1.1.64; Gene id: TA11825
- p-hydroxybenzoate-polyprenyltransferase; EC Number: 2.5.1.-; Gene id: TA18290
- 3-octaprenyl-4-hydroxybenzoate carboxy-lyase; EC Number: 4.1.1.-; Gene id: Missing in annotation
- Oxo-acid lyase; EC Number: 4.3.1.-; Gene id: Missing in annotation
- ABC1 protein required for ubiquinone biosynthesis; EC Number: none; Gene id: TA19900

Ubiquinone, also known as coenzyme Q is an integral component of electron transport chain. In electron transport chain of inner mitochondrial membrane, ubiquinone acts as an electron carrier transferring electrons from NADH dehydrogenase (complex I), malate:quinone oxidoreductase and succinate dehydrogenase (complex II) to cytochrome bc1 complex (complex III). Ubiquinone is synthesised from chorimsate, which is salvaged from host as shikimate pathway is absent. The other important co-substrates involved in this pathway are glutamine, isoprenoids (terpenoid metabolism) and S-adenosyl methionine (methionine metabolism). This pathway is identical in Toxoplasma, Plasmodia, Cryptosporidia and Piroplasma species and two enzymes, oxo-acid lyase and 3-octaprenyl-4-hydroxybenzoate carboxy-lyase are missing in the genomes of all apicomplexan species.

Sources and fates of metabolites:
- substrate Chorismate, from Host
- product Pyruvate, used in Pyruvate metabolism
- substrate Glutamine, from Host
- product Glutamate, used in Glutamate metabolism
- substrate All-trans-Geranyl-Geranyl-PP, from Terpenoid metabolism
- substrate S-adenosylmethionine, from Methionine metabolism
- product S-adenosylhomocysteine, used in Methionine metabolism
